Oncostatin M-specific receptor, β subunit
Class: catalytic receptor
Family: IL-6 receptor family
Genes: human OSMR; mouse Osmr; rat Osmr

Ligands:
vixarelimab (antibody, binding; human; PMID 32374409)